Pathway figure: Shared and disorder-specific biological pathways across neurodiverse conditions
Paper: From genes to networks: neurobiological bases of neurodiversity across common developmental disorders. Shiqi Ding, et al. Front Neurosci. 2026 Feb 19;20(NA). PMC12960117, F1
Automatic matches of the figure's words to Homo sapiens gene names (unchecked): SHANK3, DRD4, ROBO1, CTNNB1

Caption: Shared and disorder-specific biological pathways across neurodiverse conditions. Schematic illustration summarizing convergent and divergent molecular mechanisms implicated in autism spectrum disorder (ASD), attention-deficit/hyperactivity disorder (ADHD), dyslexia, and obsessive-compulsive disorder (OCD). Central overlap highlights shared synaptic, neuroimmune, axon guidance, and intracellular signaling pathways, including PI3K–AKT–mTOR and Wnt/β-catenin signaling, while peripheral elements depict disorder-specific circuit and pathway perturbations
